n-Alkanals (cpd28524) in ModelSEED biochemistry

formula C3H5OR, charge 0; SMILES *CCC=O

Synonyms: a 1-alkanal; an n-alkanal

MetaCyc n-Alkanals

Formed in:
- 3 O2 + Long-Chain-Acyl-ACPs + 2 Reduced-flavodoxins <=> 3 H2O + H+ + Pimelyl-[acyl-carrier protein] + 2 Oxidized-flavodoxins + n-Alkanals (rxn47394, EC 1.14.14.46)
- O2 + Reduced-flavodoxins + 7-8-Dihydroxyacyl-acyl-carrier-proteins <=> 2 H2O + Oxidized-flavodoxins + n-Alkanals + 7-Oxoheptanoyl-ACPs (rxn47825)
Consumed in:
- NAD-P-OR-NOP + n-Alkanals <=> H+ + Alk-2-enals + NADH-P-OR-NOP (rxn22056, EC 1.3.1.74)
- NADP + n-Alkanals <=> NADPH + H+ + Alk-2-enals (rxn43500, EC 1.3.1.102)